Organism: Homo sapiens

Regulation collected from pathway and interaction resources:
Signalling regulators without a cited paper, each acts on [this gene product]: ERBB2 [PhosphoPoint]
hsa-miR-146b-5p targets the mRNA of [this gene product] [miR2Disease, miRTarBase, miRecords; PMID 21823013, 23796692, 19265686]
hsa-let-7g targets the mRNA of [this gene product] [miRTarBase; PMID 33352502]
hsa-miR-155-5p targets the mRNA of [this gene product] [miRTarBase; PMID 22348515]
hsa-miR-31 targets the mRNA of [this gene product] [miRTarBase, miRecords; PMID 19524507]
hsa-miR-31* targets the mRNA of [this gene product] [miRecords; PMID 19524507]
hsa-miR-328-3p targets the mRNA of [this gene product] [miRTarBase; PMID 22453125]
hsa-miR-377-3p targets the mRNA of [this gene product] [miRTarBase; PMID 33569426]

Intercellular roles and location: adhesion, cell adhesion, cell surface, cell surface enzyme, cell surface peptidase, ecm, ecm regulator, extracellular, intracellular, plasma membrane, plasma membrane transmembrane, receptor, secreted, secreted enzyme, secreted peptidase, transmembrane, transmembrane predicted

Target: MMP16
Identifier: P51512
Protein name: Matrix metalloproteinase-16